MIBiG BGC0001389: cichopeptin A, cichopeptin B

Organism: Pseudomonas cichorii (NCBI taxon 36746)
Biosynthetic class: NRPS, Type I
Locus: KJ513094.1
Annotation: completeness unknown, quality questionable.

Compounds
- cichopeptin A: C97H161N23O26, 2066.2000 Da; class Depsipeptide, Lipopeptide; structure evidence: MS/MS [doi:10.1094/mpmi-03-15-0061-r]
- cichopeptin B: C96H159N23O26, 2052.4000 Da; class Depsipeptide, Lipopeptide; structure evidence: MS/MS [doi:10.1094/mpmi-03-15-0061-r]

Genes, in cluster order
- AHZ34244.1 (477 aa, + strand): PseA. predicted role: transport
- AHZ34245.1 (346 aa, + strand): PseB. predicted role: transport
- AHZ34246.1 (1015 aa, + strand): PseC. predicted role: transport
- AHZ34247.1 (201 aa, + strand): CmaU. predicted role: transport
- AHZ34238.1 (4904 aa, + strand): CipA. predicted role: biosynthetic; domain order Condensation_Starter - AMP-binding - PCP - Condensation_Dual - AMP-binding - PCP - Condensation_Dual - AMP-binding - PCP - Condensation_Dual - AMP-binding - PCP - Condensation_Dual
- AHZ34239.1 (3170 aa, + strand): CipB. predicted role: biosynthetic; domain order AMP-binding - PCP - Condensation_Dual - AMP-binding - PCP - Condensation_Dual - AMP-binding - PCP - Condensation_Dual
- AHZ34240.1 (1540 aa, + strand): CipC. predicted role: biosynthetic; domain order AMP-binding - PCP - Condensation_Dual - AMP-binding - PCP
- AHZ34241.1 (4305 aa, + strand): CipD. predicted role: biosynthetic; domain order Condensation_Dual - AMP-binding - PCP - Condensation_Dual - AMP-binding - PCP - Condensation_Dual - AMP-binding - PCP - Condensation_LCL - AMP-binding - PCP
- AHZ34242.1 (3076 aa, + strand): CipE. predicted role: biosynthetic; domain order Condensation_Dual - AMP-binding - PCP - Condensation_Dual - AMP-binding - PCP - Condensation_Dual - AMP-binding
- AHZ34243.1 (7124 aa, + strand): CipF. predicted role: biosynthetic; domain order PCP - Condensation_Dual - AMP-binding - PCP - Condensation_Dual - AMP-binding - PCP - Condensation_Dual - AMP-binding - PCP - Condensation_LCL - AMP-binding - PCP - Condensation_LCL - AMP-binding - PCP - Condensation_Dual - AMP-binding - PCP - Thioesterase
- AHZ34248.1 (391 aa, + strand): MacA. predicted role: transport
- AHZ34249.1 (654 aa, + strand): MacB. predicted role: transport
- AHZ34250.1 (280 aa, - strand): LuxR

Assembly line
Modules named Unk have no recorded position, so they may be out of order or listed twice.
Module Unk01 on AHZ34238.1 (NRPS type1): adenylation selecting threonine [Structure-based inference; Sequence-based prediction]
Module Unk02 on AHZ34238.1 (NRPS type1): adenylation selecting proline [Structure-based inference; Sequence-based prediction]
Module Unk03 on AHZ34238.1 (NRPS type1): adenylation selecting alanine [Structure-based inference; Sequence-based prediction]
Module Unk04 on AHZ34238.1 (NRPS type1): adenylation selecting alanine [Structure-based inference; Sequence-based prediction]
Module Unk05 on AHZ34239.1 (NRPS type1): adenylation selecting alanine [Structure-based inference; Sequence-based prediction]
Module Unk06 on AHZ34239.1 (NRPS type1): adenylation selecting alanine [Structure-based inference; Sequence-based prediction]
Module Unk07 on AHZ34239.1 (NRPS type1): adenylation selecting valine [Structure-based inference; Sequence-based prediction]
Module Unk08 on AHZ34240.1 (NRPS type1): adenylation selecting threonine [Structure-based inference; Sequence-based prediction]
Module Unk09 on AHZ34240.1 (NRPS type1): adenylation selecting glycine [Structure-based inference; Sequence-based prediction]
Module Unk10 on AHZ34241.1 (NRPS type1): adenylation selecting valine [Structure-based inference; Sequence-based prediction]
Module Unk11 on AHZ34241.1 (NRPS type1): adenylation selecting isoleucine [Structure-based inference; Sequence-based prediction]
Module Unk12 on AHZ34241.1 (NRPS type1): adenylation selecting glycine [Structure-based inference; Sequence-based prediction]
Module Unk13 on AHZ34241.1 (NRPS type1): adenylation selecting alanine [Structure-based inference; Sequence-based prediction]
Module Unk14 on AHZ34242.1 (NRPS type1): adenylation selecting valine [Structure-based inference; Sequence-based prediction]
Module Unk15 on AHZ34242.1 (NRPS type1): adenylation selecting alanine [Structure-based inference; Sequence-based prediction]
Module Unk16 on AHZ34242.1 (NRPS type1): adenylation selecting valine [Structure-based inference; Sequence-based prediction]
Module Unk17 on AHZ34243.1 (NRPS type1): adenylation selecting threonine [Structure-based inference; Sequence-based prediction]
Module Unk18 on AHZ34243.1 (NRPS type1): adenylation selecting threonine [Structure-based inference; Sequence-based prediction]
Module Unk19 on AHZ34243.1 (NRPS type1): adenylation selecting alanine [Structure-based inference; Sequence-based prediction]
Module Unk20 on AHZ34243.1 (NRPS type1): adenylation selecting 2,4-diaminobutyric acid [Structure-based inference; Sequence-based prediction]
Module Unk21 on AHZ34243.1 (NRPS type1): adenylation selecting serine [Structure-based inference; Sequence-based prediction]
Module Unk22 on AHZ34243.1 (NRPS type1): adenylation selecting isoleucine, valine, leucine [Structure-based inference; Sequence-based prediction]

References: PMID 25961750, doi:10.1094/mpmi-03-15-0061-r